naphthalene degradation (anaerobic) (MetaCyc pathway; reactions matched in BKMS-react)

-  (EC 4.1.1): naphthalene + hydrogencarbonate = 2-naphthoate + H2O
   note: natural substrates
   ids: MetaCyc RXN-14999
-  (EC 6.2.1): 2-naphthoate + coenzyme A + ATP = 2-naphthoyl-CoA + diphosphate + AMP
   note: natural substrates
   ids: MetaCyc RXN-15000
- no enzyme assigned: 2-naphthoyl-CoA + reduced two electron carrier = 5,6-dihydro-2-naphthoyl-CoA + oxidized electron carrier
   note: natural substrates, generic
   ids: MetaCyc RXN-15001
- no enzyme assigned: 5,6-dihydro-2-naphthoyl-CoA + reduced two electron carrier = 5,6,7,8-tetrahydro-2-naphthoyl-CoA + oxidized electron carrier
   note: natural substrates, generic
   ids: MetaCyc RXN-16239
Gene names in square brackets are Swiss-Prot proteins with that EC number.